Organism: Cryptococcus deneoformans JEC21
EC: 4.2.3.4, 2.5.1.19, 2.7.1.71, 4.2.1.10, 1.1.1.25
Specific function: The AROM polypeptide catalyzes 5 consecutive enzymatic reactions in prechorismate polyaromatic amino acid biosynthesis.
Domains: SKI (PF01202), Shikimate_DH (PF01488), Shikimate_dh_N (PF08501), DHQ_synthase (PF01761), DHquinase_I (PF01487), EPSP_synthase (PF00275), SDH_C (PF18317)

Pathways:
Biosynthesis of amino acids (map01230); Biosynthesis of secondary metabolites (map01110); chorismate biosynthesis; Phenylalanine, tyrosine and tryptophan biosynthesis (map00400)

Associated metabolites:
D-Erythrose

Gene Ontology:
Biological process: cellular amino acid biosynthetic process; aromatic amino acid family biosynthetic process; chorismate biosynthetic process
Cellular component: cytoplasm
Molecular function: metal ion binding; ATP binding; shikimate kinase activity; 3-dehydroquinate dehydratase activity; 3-dehydroquinate synthase activity; 3-phosphoshikimate 1-carboxyvinyltransferase activity; shikimate 3-dehydrogenase (NADP+) activity

References:
PMID 15653466

Protein: Pentafunctional AROM polypeptide (gene (REFSEQ) AROMATIC AMINO ACID FAMILY BIOSYNTHESIS-RELATED PROTEIN, UniProt P0CM22, HMDBP12955)